# calcium-regulated photoprotein
KEGG ortholog K22619
Symbol: Aequorin
EC: 1.13.12.24

Functional classification
  KEGG Orthology (KO) > Not Included in Pathway or Brite > Unclassified: metabolism > Enzymes with EC numbers
  Enzymes > 1. Oxidoreductases > 1.13  Acting on single donors with incorporation of molecular oxygen (oxygenases) > 1.13.12  With incorporation of one atom of oxygen (internal monooxygenases or internal mixed-function oxidases) > 1.13.12.24  calcium-regulated photoprotein

References
  Inouye S et al. Cloning and sequence analysis of cDNA for the luminescent protein aequorin. Proc Natl Acad Sci U S A 82:3154-8 (1985) PMID:3858813
  Deng L et al. All three Ca2+-binding loops of photoproteins bind calcium ions: the crystal structures of calcium-loaded apo-aequorin and apo-obelin. Protein Sci 14:663-75 (2005) doi:10.1110/ps.041142905
